Regulation of CGAS by PCBP2 (Human)
GO-CAM causal activity model. Organism: Homo sapiens.
Gene products: CGAS, PCBP2

Activities in causal order:
1. protein binding, enabled by PCBP2 [direct assay: PMID 35322803]
   input: CGAS [PMID 35322803]
   part of: negative regulation of cGAS/STING signaling pathway [PMID 35322803]
   directly negatively regulates (-) step 2 (CGAS molecular condensate scaffold activity) [direct assay: PMID 35322803]
2. molecular condensate scaffold activity, enabled by CGAS [direct assay: PMID 35322803]
   part of: cGAS/STING signaling pathway [PMID 35322803]
   directly positively regulates (+) step 3 (CGAS 2',3'-cyclic GMP-AMP synthase activity) [direct assay: PMID 35322803]
3. 2',3'-cyclic GMP-AMP synthase activity, enabled by CGAS [direct assay: PMID 33542149]
   part of: cGAS/STING signaling pathway [PMID 33542149]